Pathway figure: Underlying mechanisms by which PMG attenuates hepatotoxicity is through inhibition of TNF-Alpha-induced injury
Paper: Physcion-8-O-β-D-monoglucoside protects hepatocytes from TNF-α-mediated apoptosis by suppressing the PI3K/AKT/NF-κB signaling pathway. Ruoying Hu, et al. Sci Rep. 2026;16(NA). PMC13090333, F6
Text mining of the figure suggests these Homo sapiens genes: AKT1, AKT2, AKT3, TNF, PDK1, PDK2, PDK3, PDK4, CD40, ARHGEF7, ASCC1, H3P40, RELA, SYT1, GORASP1, WNK1, TNFRSF1A, IL6

Caption: The underlying mechanisms by which PMG attenuates hepatotoxicity is through inhibition of TNF-α-induced injury. Schematic diagram illustrating the involvement of the TNF-α/PI3K/Akt/NF-κB signaling pathway in the effects of PMG on CCl4-induced acute liver injury
